Organism: Homo sapiens

Receptors in cell-cell communication lists:
1. ICAM1 (Intercellular adhesion molecule 1): listed by CellPhoneDB (via LIANA), OmniPath ligrecextra; most lists have ligand and receptor the other way round

Ligand: ITGAM+ITGB2